Buprenorphine
KEGG drug group DG00820

Class
* Analgesic
* DG01984  Opioid analgesics
* DG01586  Opioid receptor antagonist
* Metabolizing enzyme substrate
* DG01633  CYP3A/CYP3A4 substrate
* DG02913  CYP3A4 substrate

Members
* D07132  Buprenorphine (JAN/INN)  <JP/US>
* D00836  Buprenorphine hydrochloride (JP19/USP)  <JP/US>

Comment
* ATC code: N02AE01 N07BC01
